trans-anhydromevalonate 5-phosphate (cpd47554) in ModelSEED biochemistry

formula C6H8O6P, charge -3, mass 207.099; SMILES C/C(=C\C(=O)[O-])CCOP(=O)([O-])[O-]; InChIKey OEFZZOSHOIKWRU-SNAWJCMRSA-K

Synonyms: (2E)-3-methylpent-2-enoate 5-phosphate

MetaCyc CPD-22924

Formed in:
- 5-phosphomevalonate <=> H2O + trans-anhydromevalonate 5-phosphate (rxn57308)
Consumed in:
- H+ + trans-anhydromevalonate 5-phosphate => CO2 + Isopentenyl phosphate (rxn59053)